EC 2.8.2.33: N-acetylgalactosamine 4-sulfate 6-O-sulfotransferase

Other names: GalNAc4S-6ST
Class: Transferases (EC 2.-.-.-) > Transferring sulfur-containing groups (EC 2.8.-.-) > Sulfotransferases (EC 2.8.2.-)
Reaction catalysed:
- dermatan 4'-sulfate + n 3'-phosphoadenylyl sulfate = dermatan 4',6'-bissulfate + n adenosine 3',5'-bisphosphate + n H(+)
- chondroitin 4'-sulfate + n 3'-phosphoadenylyl sulfate = chondroitin 4',6'-bissulfate + n adenosine 3',5'-bisphosphate + n H(+)
Rhea reactions: chondroitin 4'-sulfate + n 3'-phosphoadenylyl sulfate = chondroitin 4',6'-bissulfate + n adenosine 3',5'-bisphosphate + n H(+) (RHEA:54300); dermatan 4'-sulfate + n 3'-phosphoadenylyl sulfate = dermatan 4',6'-bissulfate + n adenosine 3',5'-bisphosphate + n H(+) (RHEA:54304)
Comments:
- The enzyme from human transfers sulfate to position 6 of both internal residues and non-reducing terminal GalNAc 4-sulfate residues of chondroitin sulfate.
- Oligosaccharides derived from chondroitin sulfate also serve as acceptors but chondroitin sulfate E, keratan sulfate and heparan sulfate do not.
- Differs from EC 2.8.2.17 in being able to use both chondroitin and dermatan as effective substrates.
Cofactors recorded on its proteins: a divalent metal cation (4), glutathione (4)

Swiss-Prot proteins (4 in 4 organisms):
- Homo sapiens (Human): CHST15 (Q7LFX5)
- Mus musculus (Mouse): Chst15 (Q91XQ5)
- Nototodarus sloanii (Wellington flying squid) (Ommastrephes sloanei): GALNAC4S6ST (Q8WTN9)
- Rattus norvegicus (Rat): Chst15 (Q8CHI9)
